Text mining of the figure suggests these Homo sapiens genes: GSDMD, IL1B, NLRP3

Caption: The mechanism of canonical and non-canonical pyroptosis pathway. In the canonical pyroptosis pathway, intracellular pattern recognition receptors (e.g., NLRP1B, NLRP3, NLRC4, etc.) recognize the stimulus signals of pathogens and bind to pro-caspase-1 through the adaptor protein ASC to form a multi-protein complex that can activate caspase-1 protein. In the non-canonical pyroptosis pathway, intracellular LPS directly binds and activates caspase-11/4/5 protein to initiate pyroptosis. After inflammatory caspase activation, pro-IL-1β and pro-IL-18 are cleaved to active IL-1β and IL-18. The portion of GSDMD that connects the N- and C-terminals is rapidly cleaved to remove the inhibitory effect of the C-terminal on the N-terminal. Then, the N-terminal of GSDMD connects with phosphatidylinositol(PI) on the cell membrane, resulting in an oligomerization effect and formation of the “gasdermin channel”. Ion movement through this channel destroys the osmotic balance, leading to cell swelling, membrane dissolution, cell content release, and inflammatory response. Furthermore, cytosolic LPS stimulation induced caspase-11-dependent cleavage of the pannexin-1 channel followed by ATP release, which in turn activated the P2X7 receptor to cause ATP-induced loss of intracellular K+, NLRP3 inflammasome activation and IL-1b secretion.
Paper: The Role and Mechanism of Pyroptosis and Potential Therapeutic Targets in Sepsis: A Review. Xiangtao Zheng, et al. Front Immunol. 2021;12:711939. PMC8293747, F1
Pathway figure: Role and Mechanism of Pyroptosis and Potential Therapeutic Targets in Sepsis: A Review
